TRNA-queuosine biosynthesis in Synechocystis sp. (strain ATCC 27184 / PCC 6803 / Kazusa)

Class: tRNA modification

Member: S-adenosylmethionine:tRNA ribosyltransferase-isomerase, gene queA (sll0467), UniProt Q55850, EC 2.4.99.17
  7-aminomethyl-7-carbaguanosine(34) in tRNA + S-adenosyl-L-methionine = epoxyqueuosine(34) in tRNA + adenine + L-methionine + 2 H(+) [RHEA:32155]
  Location: Cytoplasm
  Evidence for the pathway: by sequence model
Member: NADPH-dependent 7-cyano-7-deazaguanine reductase, gene queF (slr0711), UniProt Q55978, EC 1.7.1.13
  7-aminomethyl-7-carbaguanine + 2 NADP(+) = 7-cyano-7-carbaguanine + 2 NADPH + 3 H(+) [RHEA:13409]
  Location: Cytoplasm
  Evidence for the pathway: by sequence model
Member: Epoxyqueuosine reductase, gene queG (sll1348), UniProt P73526, EC 1.17.99.6
  epoxyqueuosine(34) in tRNA + AH2 = queuosine(34) in tRNA + A + H2O [RHEA:32159]
  Cofactors: cob(II)alamin, [4Fe-4S] cluster
  Location: Cytoplasm
  Function: Catalyzes the conversion of epoxyqueuosine (oQ) to queuosine (Q), which is a hypermodified base found in the wobble positions of tRNA(Asp), tRNA(Asn), tRNA(His) and tRNA(Tyr).
  Evidence for the pathway: by sequence model
Member: Queuine tRNA-ribosyltransferase, gene tgt (slr0713), UniProt Q55983, EC 2.4.2.29
  7-aminomethyl-7-carbaguanine + guanosine(34) in tRNA = 7-aminomethyl-7-carbaguanosine(34) in tRNA + guanine [RHEA:24104]
  Cofactors: Zn(2+)
  Evidence for the pathway: by sequence model
